Hypermethylation of TMEM240 predicts poor hormone therapy response and disease progression in breast cancer
Hypermethylation of TMEM240 predicts poor hormone therapy response and disease progression in breast cancer. Ruo-Kai Lin, et al. Mol Med. 2022;28:67. PMC9204905, F6

Network analysis of TMEM240 involved in estrone and estradiol metabolism. MetaCore Metabolic Networks (Endogenous) analysis found that TMEM240 was involved in the metabolic networks of steroid, estrone, and estradiol metabolism (A). TMEM240, which is involved in estradiol metabolism, was identified with MetaCore Pathway Maps (B). RNA-seq indicated decreases in CYP2B6, CYP11B1, CYP2C8, CYP2C9, CYP3A4, CYP2E1, HSD17B3, SULT2A1, SULT1B1, and UGT2A1 mRNA expression and increases in CYP2C19, CYP3A5, CYP3A7, SULT1E1, UGT1A4, and UGT2B7 mRNA expression under TMEM240 overexpression compared to the vector control. The enzymes are responsible for Androstenedione, Estrone, Estradiol, and Estriol metabolism processes

Automatic matches of the figure's words to Homo sapiens gene names (unchecked): SULT1A1, SULT1A3, SULT2A1, UGT2A1, UGT1A4, UGT1A3, CYP3A5, CYP2E1, UGT1A10, UGT1A1, CYP1A1, CYP2D6, CYP2B6, SULT1B1, CYP3A7, CYP2C8, SULT1E1, CYP2C19, CYP2C9, HSD17B7, HSD17B1, STS, HSD17B3, COMT, CYP1A2, CYP3A4, UGT2B11
